TRNA-queuosine biosynthesis in Natranaerobius thermophilus (strain ATCC BAA-1301 / DSM 18059 / JW/NM-WN-LF)

Class: tRNA modification

Member: S-adenosylmethionine:tRNA ribosyltransferase-isomerase, gene queA (Nther_1793), UniProt B2A5L1, EC 2.4.99.17
  7-aminomethyl-7-carbaguanosine(34) in tRNA + S-adenosyl-L-methionine = epoxyqueuosine(34) in tRNA + adenine + L-methionine + 2 H(+) [RHEA:32155]
  Location: Cytoplasm
  Function: Transfers and isomerizes the ribose moiety from AdoMet to the 7-aminomethyl group of 7-deazaguanine (preQ1-tRNA) to give epoxyqueuosine (oQ-tRNA).
  Evidence for the pathway: by sequence model
Member: Queuine tRNA-ribosyltransferase, gene tgt (Nther_1791), UniProt B2A5K8, EC 2.4.2.29
  7-aminomethyl-7-carbaguanine + guanosine(34) in tRNA = 7-aminomethyl-7-carbaguanosine(34) in tRNA + guanine [RHEA:24104]
  Cofactors: Zn(2+)
  Evidence for the pathway: by sequence model
